Zinc Oxide
Sus scrofa, Comparative Toxicogenomics Database, MeSH D015034

Zinc Oxide results in increased activity of protein:
- AMY2B, CPA1, PRSS1 (PMID 17093223)

Zinc Oxide results in increased expression of mRNA:
- IGF1 (PMID 7899834)
